Dimethylallyl diphosphate biosynthesis in Synechococcus sp. (strain CC9605)

Class: Isoprenoid biosynthesis

Sub-pathway: dimethylallyl diphosphate from (2E)-4-hydroxy-3-methylbutenyl diphosphate
Step 1 of 1: 4-hydroxy-3-methylbut-2-enyl diphosphate reductase, gene ispH (Syncc9605_0246), UniProt Q3AN10, EC 1.17.7.4
  isopentenyl diphosphate + 2 oxidized [2Fe-2S]-[ferredoxin] + H2O = (2E)-4-hydroxy-3-methylbut-2-enyl diphosphate + 2 reduced [2Fe-2S]-[ferredoxin] + 2 H(+) [RHEA:24488]
  dimethylallyl diphosphate + 2 oxidized [2Fe-2S]-[ferredoxin] + H2O = (2E)-4-hydroxy-3-methylbut-2-enyl diphosphate + 2 reduced [2Fe-2S]-[ferredoxin] + 2 H(+) [RHEA:24825]
  Cofactors: [4Fe-4S] cluster
  Evidence for the pathway: by sequence model
